Ampyrone
Homo sapiens, Comparative Toxicogenomics Database, MeSH D000675

Effects on cell and tissue processes:
- Ampyrone results in decreased steroid 17-alpha-monooxygenase activity, in Adrenal Glands, Cell Line, Tumor (PMID 29289696)
- Ampyrone results in decreased testosterone biosynthetic process, in Adrenal Glands, Cell Line, Tumor (PMID 29289696)
